EC 5.3.99.2: Prostaglandin-D synthase (BRENDA) (part 1 of 6)
Reaction: (5Z,13E,15S)-9alpha,11alpha-epidioxy-15-hydroxyprosta-5,13-dienoate = (5Z,13E,15S)-9alpha,15-dihydroxy-11-oxoprosta-5,13-dienoate
Class: Isomerases > Intramolecular oxidoreductases > Other intramolecular oxidoreductases
Synonyms: Prostaglandin-H2 D-isomerase, Isomerase, prostaglanin R2 D-, Prostaglandin D synthase, Prostaglandin-R-prostaglandin D isomerase, PGH-PGD isomerase, PGD synthase, PGDS, beta-Trace, Beta-trace protein, Glutathione-dependent PGD synthetase, Glutathione-independent PGD synthetase, H-PGDS, Hematopoietic prostaglandin D synthase, PGD2 synthase, PGDS2, Prostaglandin D2 synthase, Prostaglandin-D synthase, prostaglandin synthase, prostaglandin D2 synthetase, PGD2 synthetase, PGD-S, PGH2 D-isomerase, lipocalin-type prostaglandin d synthase, glutathione dependent prostaglandine D2 synthase, glutathione-dependent prostaglandin D2 synthase, lipocaline-type prostaglandin D synthase, L-PGDS, lipocalin-type prostaglandin D2 synthase, PTGDS, lipocalin-type PGD synthase, lipocalin-prostaglandin D synthase, HPGDS, lipocalin-type Pgds, hematopoietic prostaglandin D2 synthase, lipocalin type prostaglandin D synthase, haematopoietic prostaglandin D synthase, haematopoietic PGD synthase, L-prostaglandin D synthase, L-type prostaglandin synthase, lipocalin prostaglandin D synthase, lipocalin-type PG D synthase, betaTP
BRENDA pathways: arachidonic acid metabolism
KEGG pathways: Arachidonic acid metabolism
MetaCyc pathways: C20 prostanoid biosynthesis; arachidonate metabolites biosynthesis; di-homo-gamma-linolenate metabolites biosynthesis; icosapentaenoate metabolites biosynthesis

Protein in Homo sapiens: studied in [Toh 1996, Tokugawa 1998, Hayaishi 1993, Hayaishi 1998, Suzuki 1997, Watanabe 1994, Hoffmann 1993, Mahmud 1997, Urade 1995, Nagata 1991, Inui 1999, Jowsey 2001, Chen 2005, Inoue 2004, Kagitani-Shimono 2006, Nantel 2004, Chen 2007, Malki 2007, Schlatterer 2006, Irikura 2009, Heshmat 2008, Eichele 2008, Shimura 2010, Takeda 2010, Hokari 2009]; studied in [Takahashi 2010, Hokari 2011, Mathurin 2011, Christ 2010, Morell-Garcia 2017, Elmes 2018, Saxty 2014]; HPGDS (O60760) [Inoue 2003, Hohwy 2008, Weber 2010, Uchida 2010, Edfeldt 2015, Mazari 2015, Virtue 2015]; PTGDS (P41222) [Harrington 2006, Zhou 2010, Fukuhara 2012, Kume 2012, Kume 2014, Lim 2013, Perduca 2014, Pires 2014, Mizoguchi 2016, Teraoka 2017, Kumar 2015]; recombinant enzyme [Park 2007]; patients with osteoarthritis [Zayed 2008]; patients with stable coronary artery disease who underwent diagnostic coronary angiography [Inoue 2008]; lipocalin-type prostaglandin-D synthase [Fujimori 2008]; patients with acute inflammatory demyelinating polyneuropathy [Huang 2009]; patients with HIV infection [Li 2008a]; lipocalin-type prostaglandin D synthase. Isoform is identical to beta-trace, a major protein in human cerebrospinal fluid, and acts as both a PGD2-producing enzyme and as an extracellular transporter for lipophilic ligands [Li 2008b]; isoform liocalin-type prostaglandin D-synthase [Nakayama 2009]
Natural substrates and products in Homo sapiens: key enzyme in sleep regulation [Hayaishi 1993, Watanabe 1994]; (5Z,13E)-(15S)-9alpha,11alpha-epidioxy-15-hydroxyprosta-5,13-dienoate -> (5Z,13E)-(15S)-9alpha,15-dihydroxy-11-oxoprosta-5,13-dienoate [Inui 1999, Jowsey 2001]; 1-bromo-2,4-dinitrobenzene + glutathione -> ? [Jowsey 2001]; 1-chloro-2,4-dinitrobenzene + glutathione -> ? [Jowsey 2001]; 1-fluoro-2,4-dinitrobenzene + glutathione -> ? [Jowsey 2001]; 1-iodo-2,4-dinitrobenzene + glutathione -> ? [Jowsey 2001]; allyl isothiocyanate + glutathione -> ? [Jowsey 2001]; benzyl isothiocyanate + glutathione -> ? [Jowsey 2001]; cumene hydroperoxide + 2 GSH -> cumene hydroxide + GSSG + H2O [Jowsey 2001]; (5Z,13E)-(15S)-9alpha,11alpha-epidioxy-15-hydroxyprosta-5,13-dienoate + glutathione -> (5Z,13E)-(15S)-9alpha,15-dihydroxy-11-oxoprosta-5,13-dienoate + glutathione [Inoue 2003]; prostaglandin D synthase isoforms from cerebrospinal fluid vary with brain pathology [Harrington 2006]; Prostaglandin H2 -> Prostaglandin D2 [Shimura 2010, Weber 2010, Takeda 2010, Uchida 2010, Hokari 2009, Takahashi 2010, Perduca 2014, Edfeldt 2015, Mazari 2015, Pires 2014, Virtue 2015, Mizoguchi 2016, Elmes 2018, Saxty 2014, Teraoka 2017, Kumar 2015]; lipocalin-type prostaglandin D synthase is a dual-functional protein, acting as a prostaglandin D2-producing enzyme and a lipid transporter, the enzyme can bind a wide variety of lipophilic molecules [Fukuhara 2012]; (5Z,13E,15S)-9alpha,11alpha-epidioxy-15-hydroxyprosta-5,13-dienoate -> (5Z,13E,15S)-9alpha,15-dihydroxy-11-oxoprosta-5,13-dienoate [Lim 2013, Edfeldt 2015]
Substrates and products in Homo sapiens: (5Z,13E)-(15S)-9alpha,11alpha-epidioxy-15-hydroxyprosta-5,13-dienoate -> (5Z,13E)-(15S)-9alpha,15-dihydroxy-11-oxoprosta-5,13-dienoate [Irikura 2009]; Prostaglandin H2 => Prostaglandin D2 [Zhou 2010]; Prostaglandin H2 -> Prostaglandin D2 [Mathurin 2011, Christ 2010]; (5Z,13E,15S)-9alpha,11alpha-epidioxy-15-hydroxyprosta-5,13-dienoate -> (5Z,13E,15S)-9alpha,15-dihydroxy-11-oxoprosta-5,13-dienoate (i.e. prostaglandin H2, PGH2; product: i.e. prostaglandin D2, PGD2) [Lim 2013]; 9,11-epoxymethano-prostaglandin H2 -> 9,11-epoxymethano-prostaglandin D2 (substrate analogue U44069; product: product analogue 12415) [Lim 2013]; 1-chloro-2,4-dinitrobenzene + glutathione -> ? [Mazari 2015]; 1-fluoro-2,4-dinitrobenzene + glutathione -> ? [Mazari 2015]; allyl isothiocyanate + glutathione -> ? [Mazari 2015]; benzyl isothiocyanate + glutathione -> ? [Mazari 2015]; cyclohexyl isothiocyanate + glutathione -> ? [Mazari 2015]; phenethyl isothiocyanate + glutathione -> ? [Mazari 2015]; propyl isothiocyanate + glutathione -> ? [Mazari 2015]
Cofactors in Homo sapiens: glutathione [Jowsey 2001, Inoue 2003, Uchida 2010, Mazari 2015]; glutathione-independent enzyme [Harrington 2006]; glutathione (KM for glutathione is decreased from 0.0006 mM in presence of EDTA to 0.00014 mM in presence of Mg2+) [Inoue 2004]; glutathione (GSH) [Weber 2010]; L-PGDS is glutathione-independent [Mathurin 2011]; glutathione (required) [Christ 2010]
Metals and ions in Homo sapiens: Ba2+ (increase in activity) [Inoue 2003]; Ca2+ (half maximal effective concentration at 0.4 mM, 1.5fold increase in activity) [Inoue 2003]; Mg2+ (half maximal effective concentration at 0.05 mM, 1.5fold increase in activity, Mg2+ increases the affinity for glutathione) [Inoue 2003]; Sr2+ (increase in activity) [Inoue 2003]; Mg2+ [Uchida 2010]
Activators (+) in Homo sapiens: glutathione [Hayaishi 1998, Urade 1995]; glutathione (required) [Suzuki 1997]; guanidinium hydrochloride (activation between 100-1000 mM, 3fold activation at 500 mM guanidinium hydrochloride, inhibition above 500 mM, less than 5% activity at 3 M) [Inui 1999]; Urea (activation between 250-2000 mM, 1.7fold activation at 1 M urea, inhibition above 500 mM, less than 5% activity at 4 M) [Inui 1999]; phorbol 12-myrisate 13-acetate [Shimura 2010]; thymic stromal lymphopoietin (stimulates mRNA synthesis) [Shimura 2010]; Mg2+ [Uchida 2010]; arrestin-3 (arrestin-3 promotes prostaglandin D2 production by L-PGDS in vitro. Incubation of L-PGDS with arrestin-3 amino acids 56-100 enhances prostaglandin D2 production by 145%) [Mathurin 2011]
Inhibitors (-) in Homo sapiens: 2-(2'-benzothiazolyl)-5-styryl-3-(4'-phthalhydrazyl) tetrazolium chloride (IC50: 0.0362 mM in presence of EDTA, 0.0981 in presence of Mg2+) [Inoue 2004]; AT-56 (inhibition of prostaglandin-D synthase, resulting in suppression of prostaglandin D2 production under serum-starved conditions) [Fujimori 2008]; 4-dibenzo [a,d]cyclohepten-5-ylidene-1-[4-(2H-tetrazol-5-yl)-butyl]-piperidine (i.e. AT-56, inhibits the activity of lipocalin-type prostaglandin-D synthase in a concentration-dependent manner, but does not affect the activities of hematopoietic prostaglandin-D synthase, cyclooxygenase-1 and -2, and microsomal PGE synthase-1. AT-56 inhibits the lipocalin-type prostaglandin-D synthase activity in a competitive manner against the substrate prostaglandin H2 but does not inhibit the binding of 13-cis-retinoic acid. AT-56 occupies the catalytic pocket, but not the retinoid-binding pocket, of lipocalin-type prostaglandin-D synthase) [Irikura 2009]; 2-phenyl-5-(1H-pyrazol-3-yl)-1,3-thiazole (inhibitor generated by fragment-based drug design, crystallographic data) [Hohwy 2008]; 3-phenyl-5-(1H-pyrazol-3-yl)-1,2-oxazole [Hohwy 2008]; 4-[[4-(4-fluoro-3-methylphenyl)-1,3-thiazol-2-yl]amino]-2-hydroxybenzoic acid [Hohwy 2008, Christ 2010]; N-[4-methyl-3-[([3-[(4-methylpiperazin-1-yl)methyl]phenyl]carbonyl)amino]phenyl]-3-phenylisothiazole-5-carboxamide [Hohwy 2008]; 1-benzoyl piperazine [Weber 2010]; 1-benzoyl piperidine [Weber 2010]; 1-benzoyl-4-(methylsulfonyl)piperazine [Weber 2010]; 1-phenyl-1-(2-thienyl)methanamine [Weber 2010]; 3-benzoylpyrrole [Weber 2010]; AB179670 [Weber 2010]; benzophenone [Weber 2010]; Cibacron blue 3GA [Weber 2010]; CMB5190724 [Weber 2010]; CMB5256165 [Weber 2010]; cyclohexyl-phenylketone [Weber 2010]; cyclopentyl-phenylketone [Weber 2010]; Ethacrynic acid [Weber 2010]; HQL-79 [Weber 2010, Christ 2010, Virtue 2015]; N-phenyl-2-thiophene-carboxamide [Weber 2010]; nocodazole [Weber 2010]; NSC151248 [Weber 2010]; NSC4502 [Weber 2010]; oxfendazole [Weber 2010]; phenyl-(2-thienyl)-methanol [Weber 2010]; phenyl-(3-thienyl)-methanone [Weber 2010]; Sulfobromophthalein [Weber 2010]; RNAi [Takeda 2010]; HQL-79 (i.e. 4-benzhydryloxy-1-[3-(1H-tetrazol-5-yl)-propyl]-piperidine, H-PGDS-specific inhibitor) [Takahashi 2010]; SeCl4 [Mathurin 2011]; 2-phenyl-5-(1H-pyrazol-3-yl)thiazole [Christ 2010]; 5-(3-aminophenyl)-N-benzhydrylthiophene-2-carboxamide [Christ 2010]; 5-(3-cyanophenyl)-N-(diphenylmethyl)thiophene-2-carboxamide [Christ 2010]
Inhibitors (-) in Homo sapiens: 5-(3-hydroxyphenyl)thiophene-2-carboxylic acid [Christ 2010]; 5-amino-4-[[(3'-hydroxybiphenyl-4-yl)carbonyl]amino]-5-oxopentanoic acid [Christ 2010]; N-(1,6-diamino-1-oxohexan-2-yl)-3'-hydroxybiphenyl-4-carboxamide [Christ 2010]; N-(1-amino-1-oxo-3-phenylpropan-2-yl)-2,3'-dihydroxybiphenyl-4-carboxamide [Christ 2010]; N-(1-amino-1-oxo-3-phenylpropan-2-yl)-3'-hydroxybiphenyl-3-carboxamide [Christ 2010]; N-(1-amino-1-oxo-3-phenylpropan-2-yl)-3'-hydroxybiphenyl-4-carboxamide [Christ 2010]; N-(1-amino-1-oxo-3-phenylpropan-2-yl)-3,3'-dihydroxybiphenyl-4-carboxamide [Christ 2010]; N-(1-amino-1-oxo-3-phenylpropan-2-yl)-4-(1H-indol-4-yl)benzamide [Christ 2010]; N-(1-amino-1-oxo-3-phenylpropan-2-yl)-4-(thiophen-2-yl)benzamide [Christ 2010]; N-(1-amino-1-oxo-3-phenylpropan-2-yl)-5-(3-hydroxyphenyl)-thiophene-2-carboxamide [Christ 2010]; N-(1-amino-1-oxo-3-phenylpropan-2-yl)-6-(thiophen-2-yl)nicotinamide (selective H-PGDS inhibitor with low micromolar potency in the inhibition of the purified enzyme) [Christ 2010]; N-(1-amino-3-(1H-indol-3-yl)-1-oxopropan-2-yl)-3'-hydroxybiphenyl-4-carboxamide [Christ 2010]; N-(1-amino-3-(1H-indol-3-yl)-1-oxopropan-2-yl)-5-(3-hydroxyphenyl)thiophene-2-carboxamide [Christ 2010]; N-(1-amino-3-(4-hydroxyphenyl)-1-oxopropan-2-yl)-5-(3-hydroxyphenyl)thiophene-2-carboxamide [Christ 2010]; N-(1-amino-3-cyclohexyl-1-oxopropan-2-yl)-5-(1H-indol-4-yl)thiophene-2-carboxamide [Christ 2010]; N-(1-amino-3-methyl-1-oxobutan-2-yl)-3'-hydroxybiphenyl-4-carboxamide [Christ 2010]; N-(1-amino-4-methyl-1-oxopentan-2-yl)-3'-hydroxybiphenyl-4-carboxamide [Christ 2010]; N-(1-amino-4-methyl-1-oxopentan-2-yl)-5-(3-hydroxyphenyl)-thiophene-2-carboxamide [Christ 2010]; N-(2-amino-2-oxoethyl)-5-(3-hydroxyphenyl)thiophene-2-carboxamide [Christ 2010]; N-(diphenylmethyl)-2-(3-hydroxyphenyl)-1,3-thiazole-4-carboxamide [Christ 2010]; N-(diphenylmethyl)-2-phenyl-1,3-thiazole-4-carboxamide [Christ 2010]; N-(diphenylmethyl)-5-(1H-indol-4-yl)thiophene-2-carboxamide [Christ 2010]; N-(diphenylmethyl)-5-phenylthiophene-2-carboxamide [Christ 2010]; N-(diphenylmethyl)-5-[3-(hydroxymethyl)phenyl]thiophene-2-carboxamide [Christ 2010]; N-(diphenylmethyl)biphenyl-4-carboxamide [Christ 2010]; N-benzhydryl-5-(3-hydroxyphenyl)thiophene-2-carboxamide (low micromolar potency in the inhibition of the purified enzyme) [Christ 2010]; N-[4-methyl-3-({3-[(4-methylpiperazin-1-yl)methyl]benzoyl}amino)phenyl]-3-phenyl-1,2-thiazole-5-carboxamide [Christ 2010]; phenyl(thiophen-2-yl)methanone [Christ 2010]
Inhibitors (-) in Homo sapiens: the lipid transporter activity of the enzyme is competitively inhibited by pamitate, stearate and arachnoate [Kume 2012]; 2'-methoxy-N-[1-(2,2,2-trifluoroethyl)piperidin-4-yl][2,4'-bipyridine]-5-carboxamide [Edfeldt 2015]; 2'-oxo-N-[1-(2,2,2-trifluoroethyl)piperidin-4-yl]-1',2'-dihydro[2,4'-bipyridine]-5-carboxamide [Edfeldt 2015]; 2-phenyl-5-(1H-pyrazol-3-yl)-1,3-thiazole [Edfeldt 2015]; 3-(1H-indol-4-yl)-N-(3-methoxypropyl)-1,2,4-oxadiazole-5-carboxamide [Edfeldt 2015]; 3-acetamido-N-[5-(1H-indol-4-yl)pyridin-3-yl]propanamide [Edfeldt 2015]; 4-(dimethylamino)-N-[5-(1H-indol-4-yl)pyridin-3-yl]butanamide [Edfeldt 2015]; 4-methyl-2-phenyl-N-(4-sulfamoylphenyl)-1,3-thiazole-5-carboxamide [Edfeldt 2015]; 6'-oxo-N-[1-(2,2,2-trifluoroethyl)piperidin-4-yl]-1',6'-dihydro[2,2'-bipyridine]-5-carboxamide [Edfeldt 2015]; 6'-oxo-N-[1-(2,2,2-trifluoroethyl)piperidin-4-yl]-1',6'-dihydro[2,3'-bipyridine]-5-carboxamide [Edfeldt 2015]; 6-(3-fluorophenyl)-N-[1-(2,2,2-trifluoroethyl)piperidin-4-yl]pyridine-3-carboxamide [Edfeldt 2015, Saxty 2014]; 6-(3-methoxyphenyl)-N-[1-(2,2,2-trifluoroethyl)piperidin-4-yl]pyridine-3-carboxamide [Edfeldt 2015]; 6-(3-oxopiperazin-1-yl)-N-[1-(2,2,2-trifluoroethyl)piperidin-4-yl]pyridine-3-carboxamide [Edfeldt 2015]; 6-(dimethylamino)-N-[1-(2,2,2-trifluoroethyl)piperidin-4-yl]pyridine-3-carboxamide [Edfeldt 2015]; 6-(morpholin-4-yl)-N-[1-(2,2,2-trifluoroethyl)piperidin-4-yl]pyridine-3-carboxamide [Edfeldt 2015]; 6-(piperazin-1-yl)-N-[1-(2,2,2-trifluoroethyl)piperidin-4-yl]pyridine-3-carboxamide [Edfeldt 2015]; 6-(piperidin-1-yl)-N-[1-(2,2,2-trifluoroethyl)piperidin-4-yl]pyridine-3-carboxamide [Edfeldt 2015]; 6-(pyrrolidin-1-yl)-N-[1-(2,2,2-trifluoroethyl)piperidin-4-yl]pyridine-3-carboxamide [Edfeldt 2015]; 6-phenoxy-N-[1-(2,2,2-trifluoroethyl)piperidin-4-yl]pyridine-3-carboxamide [Edfeldt 2015]; N-([4-[5-(2-hydroxypropan-2-yl)-1,2,4-oxadiazol-3-yl]phenyl]methyl)-2-phenylpyrimidine-5-carboxamide [Edfeldt 2015]; N-[4-(morpholin-4-yl)phenyl]-2-phenoxypyrimidine-5-carboxamide [Edfeldt 2015]; N-[5-(1H-indol-4-yl)pyridin-3-yl]-2-(1-methyl-1H-imidazol-5-yl)acetamide [Edfeldt 2015]; N-[5-(1H-indol-4-yl)pyridin-3-yl]-2-(1H-tetrazol-1-yl)acetamide [Edfeldt 2015]; N-[5-(1H-indol-4-yl)pyridin-3-yl]-3-(piperidin-1-yl)propanamide [Edfeldt 2015]; N-[5-(1H-indol-4-yl)pyridin-3-yl]-3-(pyridin-3-yl)propanamide [Edfeldt 2015]; N-[5-(1H-indol-4-yl)pyridin-3-yl]-5-oxopyrrolidine-2-carboxamide (incorrect configuration definition!) [Edfeldt 2015]
Inhibitors (-) in Homo sapiens: N-[5-(1H-indol-4-yl)pyridin-3-yl]propanamide [Edfeldt 2015]; anthralin (i.e. 1,8-dihydroxyanthracen-9(10H)-one) [Mazari 2015]; bithionate sodium [Mazari 2015]; bromocriptine mesylate [Mazari 2015]; candesartan cilextil [Mazari 2015]; chlorophyllide copper complex sodium salt (linear competitive inhibitor) [Mazari 2015]; deoxycorticosterone acetate [Mazari 2015]; epirubicin hydrochloride [Mazari 2015]; erythrosine sodium (i.e. disodium 2-(2,4,5,7-tetraiodo-6-oxido-3-oxo-3H-xanthen-9-yl)benzoate) [Mazari 2015]; Ethacrynic acid (i.e. [2,3-dichloro-4-(2-methylidenebutanoyl)phenoxy]acetic acid) [Mazari 2015]; fluorescein [Mazari 2015]; Hexachlorophene [Mazari 2015]; iopanic acid (linear competitive inhibitor, i.e. 2-[(3-amino-2,4,6-triiodophenyl)methyl]butanoic acid) [Mazari 2015]; Ketoprofen (i.e. [3-(3-hydroxybut-3-en-2-yl)phenyl](phenyl)methanone) [Mazari 2015]; merbromin [Mazari 2015]; montelukast sodium [Mazari 2015]; nisoldipine [Mazari 2015]; pararosaniline pamoate [Mazari 2015]; pyrvinium pamoate [Mazari 2015]; sanguinarine sulfate (linear competitive inhibitor) [Mazari 2015]; sennoside A [Mazari 2015]; suramin [Mazari 2015]; Tannic acid (nonlinear competitive inhibitor) [Mazari 2015]; tranilast (i.e. 2-{[(2E)-3-(3,4-dimethoxyphenyl)prop-2-enoyl]amino}benzoic acid) [Mazari 2015]; 11-hydroxy-DELTA9-tetrahydrocannabinol [Elmes 2018]; 11-nor-9-carboxy-DELTA9-tetrahydrocannabinol [Elmes 2018]; ajulemic acid [Elmes 2018]; cannabidiol [Elmes 2018]; DELTA9-tetrahydrocannabinol [Elmes 2018]; not inhibited by oleamide, palmitoylethanolamide, oleoylethanolamide, prostamide F2alpha, N-arachidonoylethanolamine/anandamide, and 2-arachidonoylglycerol [Elmes 2018]; oleic acid [Elmes 2018]; palmitoleic acid [Elmes 2018]; prostaglandin E2 [Elmes 2018]; prostaglandin E2-glyceryl ester [Elmes 2018]; prostaglandin F2alpha [Elmes 2018]; SBFI-26 [Elmes 2018]; 3-(1H-pyrazol-4-yl)pyridine (58% inhibition at 0.1 mM) [Saxty 2014]; 3-(3-cyclopropyl-1H-pyrazol-4-yl)-N-ethyl-5,7-dihydro-6H-pyrrolo[3,4-b]pyridine-6-carboxamide [Saxty 2014]; 3-(3-cyclopropyl-1H-pyrazol-4-yl)pyridine [Saxty 2014]; 4-(3-methyl-1H-pyrazol-4-yl)benzonitrile (52% inhibition at 0.03 mM) [Saxty 2014]; 4-(diphenylmethoxy)-1-[3-(1H-tetrazol-5-yl)propyl]piperidine [Saxty 2014]; 6-(3-fluorophenyl)-N-[1-(1-methyl-1H-tetrazol-5-yl)piperidin-4-yl]pyridine-3-carboxamide [Saxty 2014]; N-(5-fluoro-3-methyl-1H-indol-1-yl)-2-(pyridin-2-yl)pyrimidine-5-carboxamide [Saxty 2014]; N-cyclopentyl-1H-pyrazolo[3,4-d]pyrimidin-4-amine [Saxty 2014]
Inhibitors (-) in Homo sapiens: N-cyclopentyl-3-(3-cyclopropyl-1H-pyrazol-4-yl)-5,7-dihydro-6H-pyrrolo[3,4-b]pyridine-6-carboxamide (66% inhibition at 10 nM) [Saxty 2014]; N-cyclopentyl-7H-pyrrolo[2,3-d]pyrimidin-4-amine [Saxty 2014]; atovaquone [Teraoka 2017]; imatinib [Teraoka 2017]; lapatinib [Teraoka 2017]; nilotinib [Teraoka 2017]; telmisartan [Teraoka 2017]
Ki in Homo sapiens: 0.075 mM for 4-dibenzo [a,d]cyclohepten-5-ylidene-1-[4-(2H-tetrazol-5-yl)-butyl]-piperidine (pH 8.0) [Irikura 2009]; 0.0001 mM for suramin (at pH 6.5 and 30°C) [Mazari 2015]; 0.0002 mM for Tannic acid (at pH 6.5 and 30°C) [Mazari 2015]; 0.001 mM for sanguinarine sulfate (at pH 6.5 and 30°C) [Mazari 2015]; 0.0018 mM for oleic acid (at pH 7.6 and 25°C) [Elmes 2018]; 0.0022 mM for ajulemic acid (at pH 7.6 and 25°C) [Elmes 2018]; 0.003 mM for SBFI-26 (at pH 7.6 and 25°C) [Elmes 2018]; 0.0037 mM for palmitoleic acid (at pH 7.6 and 25°C) [Elmes 2018]; 0.0078 mM for 11-nor-9-carboxy-DELTA9-tetrahydrocannabinol (at pH 7.6 and 25°C) [Elmes 2018]; 0.0112 mM for prostaglandin E2-glyceryl ester (at pH 7.6 and 25°C) [Elmes 2018]; 0.061 mM for 11-hydroxy-DELTA9-tetrahydrocannabinol (at pH 7.6 and 25°C) [Elmes 2018]; 0.0779 mM for cannabidiol (at pH 7.6 and 25°C) [Elmes 2018]; 0.081 mM for prostaglandin F2alpha (at pH 7.6 and 25°C) [Elmes 2018]; 0.128 mM for prostaglandin E2 (at pH 7.6 and 25°C) [Elmes 2018]; 0.175 mM for DELTA9-tetrahydrocannabinol (at pH 7.6 and 25°C) [Elmes 2018]
IC50 in Homo sapiens: 0.0362 mM for 2-(2'-benzothiazolyl)-5-styryl-3-(4'-phthalhydrazyl) tetrazolium chloride (IC50: 0.0362 mM in presence of EDTA, 0.0981 in presence of Mg2+) [Inoue 2004]; 0.003 mM for 4-dibenzo [a,d]cyclohepten-5-ylidene-1-[4-(2H-tetrazol-5-yl)-butyl]-piperidine (inhibition of enzyme in lipocalin-type prostaglandin-D synthase-expressing TE-671 cells after stimulation with Ca2+-ionophore A23187) [Irikura 2009]; 0.000021 mM for 2-phenyl-5-(1H-pyrazol-3-yl)-1,3-thiazole (37°C) [Hohwy 2008]; 0.000075 mM for N-[4-methyl-3-[([3-[(4-methylpiperazin-1-yl)methyl]phenyl]carbonyl)amino]phenyl]-3-phenylisothiazole-5-carboxamide (37°C) [Hohwy 2008]; 0.000138 mM for 4-[[4-(4-fluoro-3-methylphenyl)-1,3-thiazol-2-yl]amino]-2-hydroxybenzoic acid (37°C) [Hohwy 2008]; 0.00092 mM for 3-phenyl-5-(1H-pyrazol-3-yl)-1,2-oxazole (37°C) [Hohwy 2008]; 0.0002 mM for Cibacron blue 3GA [Weber 2010]; 0.0018 mM for HQL-79 [Weber 2010]; 0.0092 mM for NSC4502 [Weber 2010]; 0.0114 mM for phenyl-(3-thienyl)-methanone [Weber 2010]; 0.016 mM for cyclopentyl-phenylketone [Weber 2010]; 0.027 mM for Sulfobromophthalein [Weber 2010]; 0.0622 mM for benzophenone [Weber 2010]; 0.065 mM for nocodazole [Weber 2010]; 0.0875 mM for 3-benzoylpyrrole [Weber 2010]; 0.1 mM for cyclohexyl-phenylketone (larger than 0.100 mM) [Weber 2010]; 0.1 mM for 1-benzoyl piperidine (larger than 0.100 mM) [Weber 2010]; 0.1 mM for 1-benzoyl piperazine (larger than 0.100 mM) [Weber 2010]; 0.1 mM for 1-benzoyl-4-(methylsulfonyl)piperazine (larger than 0.100 mM) [Weber 2010]; 0.1 mM for CMB5256165 (larger than 0.100 mM) [Weber 2010]; 0.1 mM for phenyl-(2-thienyl)-methanol (larger than 0.100 mM) [Weber 2010]; 0.1 mM for 1-phenyl-1-(2-thienyl)methanamine (larger than 0.100 mM) [Weber 2010]; 0.1 mM for N-phenyl-2-thiophene-carboxamide (larger than 0.100 mM) [Weber 2010]; 0.1 mM for AB179670 (larger than 0.100 mM) [Weber 2010]; 0.105 mM for NSC151248 [Weber 2010]; 0.117 mM for CMB5190724 [Weber 2010]; 0.1223 mM for Ethacrynic acid [Weber 2010]; 0.3 mM for oxfendazole (larger than 0.300 mM) [Weber 2010]; 0.0059 mM for HQL-79 (pH and temperature not specified in the publication) [Takahashi 2010]; 0.0007 mM for 2-phenyl-5-(1H-pyrazol-3-yl)thiazole (in 0.1 M Tris-HCl, pH 8.0, at 25°C) [Christ 2010]; 0.0007 mM for N-benzhydryl-5-(3-hydroxyphenyl)thiophene-2-carboxamide (in 0.1 M Tris-HCl, pH 8.0, at 25°C) [Christ 2010]; 0.001 mM for N-(1-amino-3-(1H-indol-3-yl)-1-oxopropan-2-yl)-3'-hydroxybiphenyl-4-carboxamide (in 0.1 M Tris-HCl, pH 8.0, at 25°C) [Christ 2010]

References:
[Toh 1996] Toh, H.; Kubodera, H.; Nakajima, N.; Sekiya, T.; Eguchi, N.; Tanaka, T.; Urade, Y.; Hayaishi, O. Glutathione-independent prostaglandin D synthase as a lead molecule for designing new functional proteins (1996), Protein Eng., 9, 1067-1082.
[Tokugawa 1998] Tokugawa, Y.; Kunishige, I.; Kubota, Y.; Shimoya, K.; Nobunaga, T.; Kimura, T.; Saji, F.; Murata, Y.; Eguchi, N.; Oda, H.; Urade, Y.; Hayaishi, O. Lipocalin-type prostaglandin D synthase in human male reproductive organs and seminal plasma (1998), Biol. Reprod., 58, 600-607.
[Hayaishi 1993] Hayaishi, O.; Matsumura, H.; Urade, Y. Prostaglandin D synthase is the key enzyme in the promotion of physiological sleep (1993), J. Lipid Mediat. Cell Signal., 6, 429-431.
[Hayaishi 1998] Hayaishi, O. Prostaglandin D synthase, beta-trace and sleep (1998), Recent Adv. Prostaglandin Thromboxane Leukotriene Res., 1998, 347-350.
[Suzuki 1997] Suzuki, T.; Watanabe, K.; Kanaoka, Y.; Sato, T.; Hayaishi, O. Induction of hematopoietic prostaglandin D synthase in human megakaryocytic cells by phorbol ester (1997), Biochem. Biophys. Res. Commun., 241, 288-293.
[Watanabe 1994] Watanabe, K.; Urade, Y.; Mäder, M.; Murphy, C.; Hayaishi, O. Identification of beta-trace as prostaglandin D synthase (1994), Biochem. Biophys. Res. Commun., 203, 1110-1116.
[Hoffmann 1993] Hoffmann, A.; Conradt, H.S.; Gross, G.; Nimtz, M.; Lottspeich, F.; Wurster, U. Purification and chemical characterization of beta-trace protein from human cerebrospinal fluid: its identification as prostaglandin D synthase (1993), J. Neurochem., 61, 451-456.
[Mahmud 1997] Mahmud, I.; Ueda, N.; Yamaguchi, H.; Yamashita, R.; Yamamoto, S.; Kanaoka, Y.; Urade, Y.; Hayaishi, O. Prostaglandin D synthase in human megakaryoblastic cells (1997), J. Biol. Chem., 272, 28263-28266.
[Urade 1995] Urade, Y.; Watanabe, K.; Hayaishi, O. Prostaglandin D, E, and F synthases (1995), J. Lipid Mediat. Cell Signal., 12, 257-273.
[Nagata 1991] Nagata, A.; Suzuki, Y.; Igarashi, M.; Eguchi, N.; Toh, H.; Urade, Y.; Hayaishi, O. Human brain prostaglandin D synthase has been evolutionarily differentiated from lipophilic-ligand carrier proteins (1991), Proc. Natl. Acad. Sci. USA, 88, 4020-4024.
[Inui 1999] Inui, T.; Ohkubo, T.; Urade, Y.; Hayaishi, O. Enhancement of lipocalin-type prostaglandin D synthase enzyme activity by guanidine hydrochloride (1999), Biochem. Biophys. Res. Commun., 266, 641-646.
[Jowsey 2001] Jowsey, I.R.; Thomson, A.M.; Flanagan, J.U.; Murdock, P.R.; Moore, G.B.T.; Meyer, D.J.; Murphy, G.J.; Smith, S.A.; Hayes, J.D. Mammalian class Sigma glutathione S-transferases: catalytic properties and tissue-specific expression of human and rat GSH-dependent prostaglandin D2 synthases (2001), Biochem. J., 359, 507-516.
[Inoue 2003] Inoue, T.; Irikura, D.; Okazaki, N.; Kinugasa, S.; Matsumura, H.; Uodome, N.; Yamamoto, M.; Kumasaka, T.; Miyano, M.; Kai, Y.; Urade, Y. Mechanism of metal activation of human hematopoietic prostaglandin D synthase (2003), Nat. Struct. Biol., 10, 291-296.
[Chen 2005] Chen, D.Y.; Wang, J.J.; Huang, Y.F.; Zhou, K.Y. Relationship between lipocalin-type prostaglandin D synthase and alpha-glucosidase in azoospermia seminal plasma (2005), Clin. Chim. Acta, 354, 69-76.
[Harrington 2006] Harrington, M.G.; Fonteh, A.N.; Biringer, R.G.; AF, R.H.; Cowan, R.P. Prostaglandin D synthase isoforms from cerebrospinal fluid vary with brain pathology (2006), Dis. Markers, 22, 281-289.
[Inoue 2004] Inoue, T.; Okano, Y.; Kado, Y.; Aritake, K.; Irikura, D.; Uodome, N.; Okazaki, N.; Kinugasa, S.; Shishitani, H.; Matsumura, H.; Kai, Y.; Urade, Y. First determination of the inhibitor complex structure of human hematopoietic prostaglandin D synthase (2004), J. Biochem., 135, 279-283.
[Kagitani-Shimono 2006] Kagitani-Shimono, K.; Mohri, I.; Oda, H.; Ozono, K.; Suzuki, K.; Urade, Y.; Taniike, M. Lipocalin-type prostaglandin D synthase (beta-trace) is upregulated in the alphaB-crystallin-positive oligodendrocytes and astrocytes in the chronic multiple sclerosis (2006), Neuropathol. Appl. Neurobiol., 32, 64-73.
[Nantel 2004] Nantel, F.; Fong, C.; Lamontagne, S.; Wright, D.H.; Giaid, A.; Desrosiers, M.; Metters, K.M.; O'Neill, G.P.; Gervais, F.G. Expression of prostaglandin D synthase and the prostaglandin D2 receptors DP and CRTH2 in human nasal mucosa (2004), Prostaglandins Other Lipid Mediat., 73, 87-101.
[Chen 2007] Chen, D.Y.; Zhu, M.Y.; Cui, Y.D.; Huang, T.H. Relationship between contents of lipocalin-type prostaglandin D synthase on the surface of infertility sperm and in seminal plasma (2007), Biochemistry (Moscow), 72, 215-218.
[Malki 2007] Malki, S.; Bibeau, F.; Notarnicola, C.; Roques, S.; Berta, P.; Poulat, F.; Boizet-Bonhoure, B. Expression and biological role of the prostaglandin D synthase/SOX9 pathway in human ovarian cancer cells (2007), Cancer Lett., 255, 182-193.
[Park 2007] Park, J.M.; Kanaoka, Y.; Eguchi, N.; Aritake, K.; Grujic, S.; Materi, A.M.; Buslon, V.S.; Tippin, B.L.; Kwong, A.M.; Salido, E.; French, S.W.; Urade, Y.; Lin, H.J. Hematopoietic prostaglandin D synthase suppresses intestinal adenomas in ApcMin/+ mice (2007), Cancer Res., 67, 881-889.
[Schlatterer 2006] Schlatterer, J.C.; Baeker, R.; Schlatterer, B.; Klose, J.; Kehler, W.; Schlatterer, K. Purification of prostaglandin D synthase by ceramic- and size exclusion chromatography (2006), Prostaglandins Other Lipid Mediat., 81, 80-89.
[Zayed 2008] Zayed, N.; Li, X.; Chabane, N.; Benderdour, M.; Martel-Pelletier, J.; Pelletier, J.P.; Duval, N.; Fahmi, H. Increased expression of lipocalin-type prostaglandin D2 synthase in osteoarthritic cartilage (2008), Arthritis Res. Ther., 10, R146.
[Inoue 2008] Inoue, T.; Eguchi, Y.; Matsumoto, T.; Kijima, Y.; Kato, Y.; Ozaki, Y.; Waseda, K.; Oda, H.; Seiki, K.; Node, K.; Urade, Y. Lipocalin-type prostaglandin D synthase is a powerful biomarker for severity of stable coronary artery disease (2008), Atherosclerosis, 201, 385-391.
[Fujimori 2008] Fujimori, K.; Aritake, K.; Urade, Y. Enhancement of prostaglandin D(2) production through cyclooxygenase-2 and lipocalin-type prostaglandin D synthase by upstream stimulatory factor 1 in human brain-derived TE671 cells under serum starvation (2008), Gene, 426, 72-80.
[Irikura 2009] Irikura, D.; Aritake, K.; Nagata, N.; Maruyama, T.; Shimamoto, S.; Urade, Y. Biochemical, functional and pharmacological characterization of AT-56, an orally active and selective inhibitor of lipocalin-type prostaglandin d synthase (2009), J. Biol. Chem., 284, 7623-7630.
[Hohwy 2008] Hohwy, M.; Spadola, L.; Lundquist, B.; Hawtin, P.; Dahmen, J.; Groth-Clausen, I.; Nilsson, E.; Persdotter, S.; von Wachenfeldt, K.; Folmer, R.H.; Edman, K. Novel prostaglandin D synthase inhibitors generated by fragment-based drug design (2008), J. Med. Chem., 51, 2178-2186.
[Huang 2009] Huang, Y.C.; Lyu, R.K.; Tseng, M.Y.; Chang, H.S.; Hsu, W.C.; Kuo, H.C.; Chu, C.C.; Wu, Y.R.; Ro, L.S.; Huang, C.C.; Chen, C.M. Decreased intrathecal synthesis of prostaglandin D(2) synthase in the cerebrospinal fluid of patients with acute inflammatory demyelinating polyneuropathy (2009), J. Neuroimmunol., 206, 100-105.
[Heshmat 2008] Heshmat, S.M.; Mullen, J.B.; Jarvi, K.A.; Soosaipillai, A.; Diamandis, E.P.; Hamilton, R.J.; Lo, K.C. Seminal plasma lipocalin-type prostaglandin D synthase: a potential new marker for the diagnosis of obstructive azoospermia (2008), J. Urol., 179, 1077-1080.
[Li 2008a] Li, W.; Malpica-Llanos, T.M.; Gundry, R.; Cotter, R.J.; Sacktor, M.; Mc Arthur, J.; Nath, A. Nitrosative stress with HIV dementia causes decreased L-prostaglandin D synthase activity (2008), Neurology, 70, 1753-1762.
[Li 2008b] Li, W.; Mase, M.; Inui, T.; Shimoda, M.; Isomura, K.; Oda, H.; Yamada, K.; Urade, Y. Pharmacokinetics of recombinant human lipocalin-type prostaglandin D synthase/beta-trace in canine (2008), Neurosci. Res., 61, 289-293.
[Eichele 2008] Eichele, K.; Ramer, R.; Hinz, B. Decisive role of cyclooxygenase-2 and lipocalin-type prostaglandin D synthase in chemotherapeutics-induced apoptosis of human cervical carcinoma cells (2008), Oncogene, 27, 3032-3044.
[Nakayama 2009] Nakayama, H.; Echizen, H.; Gomi, T.; Shibuya, Y.; Nakamura, Y.; Nakano, K.; Arashi, H.; Itai, T.; Ohnishi, S.; Tanaka, M.; Orii, T. Urinary lipocalin-type prostaglandin D synthase: a potential marker for early gentamicin-induced renal damage? (2009), Ther. Drug Monit., 31, 126-130.
[Shimura 2010] Shimura, C.; Satoh, T.; Igawa, K.; Aritake, K.; Urade, Y.; Nakamura, M.; Yokozeki, H. Dendritic cells express hematopoietic prostaglandin D synthase and function as a source of prostaglandin D2 in the skin (2010), Am. J. Pathol., 176, 227-237.
[Weber 2010] Weber, J.E.; Oakley, A.J.; Christ, A.N.; Clark, A.G.; Hayes, J.D.; Hall, R.; Hume, D.A.; Board, P.G.; Smythe, M.L.; Flanagan, J.U. Identification and characterisation of new inhibitors for the human hematopoietic prostaglandin D2 synthase (2010), Eur. J. Med. Chem., 45, 447-454.
[Takeda 2010] Takeda, K.; Takahashi, N.H.; Yoshizawa, M.; Shibahara, S. Lipocalin-type prostaglandin D synthase as a regulator of the retinoic acid signaling in melanocytes (2010), J. Biochem., 148, 139-148.
[Uchida 2010] Uchida, Y.; Urade, Y.; Mori, S.; Kohzuma, T. UV resonance Raman studies on the activation mechanism of human hematopoietic prostaglandin D(2) synthase by a divalent cation, Mg(2+) (2010), J. Inorg. Biochem., 104, 331-340.
[Hokari 2009] Hokari, R.; Nagata, N.; Kurihara, C.; Watanabe, C.; Komoto, S.; Okada, Y.; Kawaguchi, A.; Nagao, S.; Hibi, T.; Nagata, K.; Urade, Y.; Miura, S. Increased expression and cellular localization of lipocalin-type prostaglandin D synthase in Helicobacter pylori-induced gastritis (2009), J. Pathol., 219, 417-426.
[Takahashi 2010] Takahashi, S.; Tsurumura, T.; Aritake, K.; Furubayashi, N.; Sato, M.; Yamanaka, M.; Hirota, E.; Sano, S.; Kobayashi, T.; Tanaka, T.; Inaka, K.; Tanaka, H.; Urade, Y. High-quality crystals of human haematopoietic prostaglandin D synthase with novel inhibitors (2010), Acta Crystallogr. Sect. F, 66, 846-850.
[Hokari 2011] Hokari, R.; Kurihara, C.; Nagata, N.; Aritake, K.; Okada, Y.; Watanabe, C.; Komoto, S.; Nakamura, M.; Kawaguchi, A.; Nagao, S.; Urade, Y.; Miura, S. Increased expression of lipocalin-type-prostaglandin D synthase in ulcerative colitis and exacerbating role in murine colitis (2011), Am. J. Physiol. Gastrointest. Liver Physiol., 300, G401-G408.
[Zhou 2010] Zhou, Y.; Shaw, N.; Li, Y.; Zhao, Y.; Zhang, R.; Liu, Z.J. Structure-function analysis of human l-prostaglandin D synthase bound with fatty acid molecules (2010), FASEB J., 24, 4668-4677.
[Mathurin 2011] Mathurin, K.; Gallant, M.A.; Germain, P.; Allard-Chamard, H.; Brisson, J.; Iorio-Morin, C.; de Brum Fernandes, A.; Caron, M.G.; Laporte, S.A.; Parent, J.L. An interaction between L-prostaglandin D synthase and arrestin increases PGD2 production (2011), J. Biol. Chem., 286, 2696-2706.
[Christ 2010] Christ, A.N.; Labzin, L.; Bourne, G.T.; Fukunishi, H.; Weber, J.E.; Sweet, M.J.; Smythe, M.L.; Flanagan, J.U. Development and characterization of new inhibitors of the human and mouse hematopoietic prostaglandin D2 synthases (2010), J. Med. Chem., 53, 5536-5548.
[Fukuhara 2012] Fukuhara, A.; Yamada, M.; Fujimori, K.; Miyamoto, Y.; Kusumoto, T.; Nakajima, H.; Inui, T. Lipocalin-type prostaglandin D synthase protects against oxidative stress-induced neuronal cell death (2012), Biochem. J., 443, 75-84.
[Kume 2012] Kume, S.; Lee, Y.H.; Miyamoto, Y.; Fukada, H.; Goto, Y.; Inui, T. Systematic interaction analysis of human lipocalin-type prostaglandin D synthase with small lipophilic ligands (2012), Biochem. J., 446, 279-289.
[Kume 2014] Kume, S.; Lee, Y.H.; Nakatsuji, M.; Teraoka, Y.; Yamaguchi, K.; Goto, Y.; Inui, T. Fine-tuned broad binding capability of human lipocalin-type prostaglandin D synthase for various small lipophilic ligands (2014), FEBS Lett., 588, 962-969.
[Lim 2013] Lim, S.M.; Chen, D.; Teo, H.; Roos, A.; Jansson, A.E.; Nyman, T.; Tresaugues, L.; Pervushin, K.; Nordlund, P. Structural and dynamic insights into substrate binding and catalysis of human lipocalin prostaglandin D synthase (2013), J. Lipid Res., 54, 1630-1643.
[Perduca 2014] Perduca, M.; Bovi, M.; Bertinelli, M.; Bertini, E.; Destefanis, L.; Carrizo, M.E.; Capaldi, S.; Monaco, H.L. High-resolution structures of mutants of residues that affect access to the ligand-binding cavity of human lipocalin-type prostaglandin D synthase (2014), Acta Crystallogr. Sect. D, 70, 2125-2138 .
[Edfeldt 2015] Edfeldt, F.; Evenaes, J.; Lepistoe, M.; Ward, A.; Petersen, J.; Wissler, L.; Rohman, M.; Sivars, U.; Svensson, K.; Perry, M.; Feierberg, I.; Zhou, X.H.; Hansson, T.; Narjes, F. Identification of indole inhibitors of human hematopoietic prostaglandin D2 synthase (hH-PGDS) (2015), Bioorg. Med. Chem. Lett., 25, 2496-2500 .
[Mazari 2015] Mazari, A.M.; Hegazy, U.M.; Mannervik, B. Identification of new inhibitors for human hematopoietic prostaglandin D2 synthase among FDA-approved drugs and other compounds (2015), Chem. Biol. Interact., 229, 91-99 .
[Morell-Garcia 2017] Morell-Garcia, D.; Bauca, J.M.; Sastre, M.P.; Yanez, A.; Llompart, I. Sample-dependent diagnostic accuracy of prostaglandin D synthase in cerebrospinal fluid leak (2017), Clin. Biochem., 50, 27-31 .
[Pires 2014] Pires, A.; Santos, R.; Nogueira, A.; Abranches, R. Production of human lipocalin-type prostaglandin D synthase in the model plant Medicago truncatula (2014), In Vitro Cell. Dev. Biol. Plant, 50, 276-281 .
[Virtue 2015] Virtue, S.; Masoodi, M.; de Weijer, B.A.; van Eijk, M.; Mok, C.Y.; Eiden, M.; Dale, M.; Pirraco, A.; Serlie, M.J.; Griffin, J.L.; Vidal-Puig, A. Prostaglandin profiling reveals a role for haematopoietic prostaglandin D synthase in adipose tissue macrophage polarisation in mice and humans (2015), Int. J. Obes., 39, 1151-1160 .
[Mizoguchi 2016] Mizoguchi, M.; Nakatsuji, M.; Takano, J.; Ishibashi, O.; Wada, K.; Inui, T. Development of pH-independent drug release formulation using lipocalin-type prostaglandin D synthase (2016), J. Pharm. Sci., 105, 2735-2742 .
[Elmes 2018] Elmes, M.W.; Volpe, A.D.; d'Oelsnitz, S.; Sweeney, J.M.; Kaczocha, M. Lipocalin-type prostaglandin D synthase is a novel phytocannabinoid-binding protein (2018), Lipids, 53, 353-360 .
[Saxty 2014] Saxty, G.; Norton, D.; Affleck, K.; Clapham, D.; Cleasby, A.; Coyle, J.; Day, P.; Frederickson, M.; Hancock, A.; Hobbs, H.; Hutchinson, J.; Le, J.; Leveridge, M.; McMenamin, R.; Mortenson, P.; Page, L.; Richardson, C.; Russell, L.; Sherriff, E.; Teague, S Identification of orally bioavailable small-molecule inhibitors of hematopoietic prostaglandin D2 synthase using X-ray fragment based drug discovery (2014), MedChemComm, 5, 134-141 .
[Teraoka 2017] Teraoka, Y.; Kume, S.; Lin, Y.; Atsuji, S.; Inui, T. Comprehensive evaluation of the binding of lipocalin-type prostaglandin D synthase to poorly water-soluble drugs (2017), Mol. Pharm., 14, 3558-3567 .
[Kumar 2015] Kumar, S.; Palaia, T.; Hall, C.; Ragolia, L. Role of lipocalin-type prostaglandin D2 synthase (L-PGDS) and its metabolite, prostaglandin D2, in preterm birth (2015), Prostaglandins Other Lipid Mediat., 118-119, 28-33 .